Organism: Homo sapiens

Receptors in cell-cell communication lists:
- ESR1 (Estrogen receptor): listed by MEBOCOST, MetaLinksDB; metabolite nuclear receptor; metabolite activation; metabolite binding; score 969
- NR1I2 (Nuclear receptor subfamily 1 group I member 2): listed by MEBOCOST, MetaLinksDB; metabolite nuclear receptor; metabolite activation; metabolite binding; score 840
- PPARA (Peroxisome proliferator-activated receptor alpha): listed by MEBOCOST, MetaLinksDB; metabolite nuclear receptor; metabolite activation
- AR (Androgen receptor): listed by MEBOCOST; metabolite nuclear receptor; PMID 21303972, 24861263, 12647261
- ESR2 (Estrogen receptor beta): listed by MetaLinksDB; metabolite binding; score 854; metabolite activation
- GABRA1 (Gamma-aminobutyric acid receptor subunit alpha-1): listed by MetaLinksDB; metabolite inhibition; score 800
- GRIN1 (Glutamate receptor ionotropic, NMDA 1): listed by MetaLinksDB; metabolite activation; score 800
- NR1I3 (Nuclear receptor subfamily 1 group I member 3): listed by MetaLinksDB; metabolite binding; score 834; metabolite activation

Ligand: Dehydroepiandrosterone